# hydrogen-sulfide:flavocytochrome c oxidoreductase
KEGG reaction R09499

Equation
Hydrogen sulfide + 2 Ferricytochrome c <=> Sulfur + 2 Ferrocytochrome c + 2 H+

Compounds
H+ (C00080, H)
Sulfur (C00087, S)
Ferricytochrome c (C00125, C42H44FeN8O8S2R4)
Ferrocytochrome c (C00126, C42H44FeN8O8S2R4)
Hydrogen sulfide (C00283, H2S)

Substrate-product pairs
Ferricytochrome c / Ferrocytochrome c (RC00016)
Sulfur / Hydrogen sulfide (RC00227)

Pathways
Sulfur metabolism (map00920)
Metabolic pathways (map01100)
Microbial metabolism in diverse environments (map01120)
Sulfur cycle (map01320)

Modules
Sulfide oxidation, sulfide => sulfur (M00985)

Enzymes
sulfide-cytochrome-c reductase (flavocytochrome c) (EC 1.8.2.3)

Orthologs
sulfide dehydrogenase [flavocytochrome c] flavoprotein chain (fccB, K17229)
cytochrome subunit of sulfide dehydrogenase (fccA, K17230)

Cross-references
RHEA: 30226
